L-arginine biosynthesis II (acetyl cycle)
GO-CAM causal activity model. Organism: Saccharomyces cerevisiae S288C.

Activities:
1. carbamoyl-phosphate synthase (glutamine-hydrolyzing) activity, enabled by CPX-579 (made of CPA1, CPA2) [automatically integrated combinatorial: GO_REF:0000123]
   water + hydrogencarbonate + ATP(4-) + L-glutamine zwitterion => hydron + L-glutamate(1-) + hydrogenphosphate + ADP(3-) + carbamoyl phosphate(2-) [GO_REF:0000123]
   occurs in: cytosol [GO_REF:0000123]
   part of: L-arginine biosynthetic process [GO_REF:0000123]

2. L-methionine N-acyltransferase activity, enabled by ARG7 [automatically integrated combinatorial: GO_REF:0000123]
   L-glutamate(1-) + acetyl-CoA(4-) => N-acetyl-L-glutamate(2-) + coenzyme A(4-) + hydron [GO_REF:0000123]
   occurs in: cytosol [GO_REF:0000123]
   part of: L-arginine biosynthetic process [GO_REF:0000123]

3. L-methionine N-acyltransferase activity, enabled by ARG2 [automatically integrated combinatorial: GO_REF:0000123]
   L-glutamate(1-) + acetyl-CoA(4-) => hydron + N-acetyl-L-glutamate(2-) + coenzyme A(4-) [GO_REF:0000123]
   occurs in: cytosol [GO_REF:0000123]
   part of: L-arginine biosynthetic process [GO_REF:0000123]

4. argininosuccinate synthase activity, enabled by ARG1 [automatically integrated combinatorial: GO_REF:0000123]
   L-aspartate(1-) + ATP(4-) + L-citrulline zwitterion => hydron + diphosphoric acid + adenosine 5'-monophosphate(2-) + (N(omega)-L-arginino)succinate(1-) [GO_REF:0000123]
   occurs in: cytosol [GO_REF:0000123]
   part of: L-arginine biosynthetic process [GO_REF:0000123]

5. argininosuccinate lyase activity, enabled by ARG4 [automatically integrated combinatorial: GO_REF:0000123]
   (N(omega)-L-arginino)succinate(1-) => fumarate(2-) + L-argininium(1+) [GO_REF:0000123]
   occurs in: cytosol [GO_REF:0000123]
   part of: L-arginine biosynthetic process [GO_REF:0000123]

6. N-acetyl-gamma-glutamyl-phosphate reductase (NADP+) activity, enabled by ARG56 [automatically integrated combinatorial: GO_REF:0000123]
   hydron + NADPH(4-) + N-acetyl-L-gamma-glutamyl phosphate(3-) => 2-acetamido-5-oxopentanoate + hydrogenphosphate + NADP(3-) [GO_REF:0000123]
   occurs in: cytosol [GO_REF:0000123]
   part of: L-arginine biosynthetic process [GO_REF:0000123]

7. N2-acetyl-L-ornithine:2-oxoglutarate 5-transaminase activity, enabled by ARG8 [automatically integrated combinatorial: GO_REF:0000123]
   2-acetamido-5-oxopentanoate + L-glutamate(1-) => 2-oxoglutarate(2-) + N(2)-acetyl-L-ornithine zwitterion [GO_REF:0000123]
   occurs in: cytosol [GO_REF:0000123]
   part of: L-arginine biosynthetic process [GO_REF:0000123]

8. L-glutamate N-acetyltransferase activity, acting on acetyl-L-ornithine as donor, enabled by ARG7 [automatically integrated combinatorial: GO_REF:0000123]
   L-glutamate(1-) + N(2)-acetyl-L-ornithine zwitterion => N-acetyl-L-glutamate(2-) + L-ornithinium(1+) [GO_REF:0000123]
   occurs in: cytosol [GO_REF:0000123]
   part of: L-arginine biosynthetic process [GO_REF:0000123]
   is causally upstream of step 10 (ARG56 acetylglutamate kinase activity) [automatically integrated combinatorial: GO_REF:0000123]

9. ornithine carbamoyltransferase activity, enabled by ARG3 [automatically integrated combinatorial: GO_REF:0000123]
   L-ornithinium(1+) + carbamoyl phosphate(2-) => hydron + hydrogenphosphate + L-citrulline zwitterion [GO_REF:0000123]
   occurs in: cytosol [GO_REF:0000123]
   part of: L-arginine biosynthetic process [GO_REF:0000123]

10. acetylglutamate kinase activity, enabled by ARG56 [automatically integrated combinatorial: GO_REF:0000123]
   ATP(4-) + N-acetyl-L-glutamate(2-) => ADP(3-) + N-acetyl-L-gamma-glutamyl phosphate(3-) [GO_REF:0000123]
   occurs in: cytosol [GO_REF:0000123]
   part of: L-arginine biosynthetic process [GO_REF:0000123]

Gene products: ARG1, ARG2, ARG3, ARG4, ARG56, ARG7, ARG8, CPA1, CPA2, CPX-579